MNXR99710: Fumarate:thiosulfate antiport, mitochondrial

Reaction: thiosulfate [side 1] + fumarate [side 2] = thiosulfate [side 2] + fumarate [side 1]
Mass and charge balanced. Transport between compartments.

The same reaction in each source database:
- BiGG FUMTSULtm (Fumarate:thiosulfate antiport, mitochondrial): Thiosulfate [cytosol] + Fumarate [mitochondrion] = Fumarate [cytosol] + Thiosulfate [mitochondrion]
- VMH FUMTSULtm: Fumarate [cytosol] + thiosulfate(2-) [mitochondrion] => Fumarate [mitochondrion] + thiosulfate(2-) [cytosol]
